# carboxypeptidase
Organism: Homo sapiens
Source: OmniPath, functional category of intercellular communication
Parent category: secreted peptidase

Members (1):
- CPZ